MNXR192867: reaction in the MetaNetX namespace

Reaction: (L-asparaginyl)adenylate (MNXM1132184) + a holo [ClbN polyketide synthase] (MNXM1134229) = L-asparaginyl-[ClbN polyketide synthase] (MNXM1134006) + H(+) (MNXM1) + AMP (MNXM728294)
Mass and charge balanced.

The same reaction in each source database:
- MetaCyc RXN-21105: (L-asparaginyl)adenylate + a holo [ClbN polyketide synthase] => L-asparaginyl-[ClbN polyketide synthase] + AMP + H+
